Pathway figure: BNC1-Merlin-Hippo-YAP signaling -Ferroptosis axis
Paper: BNC1 deficiency-triggered ferroptosis through the NF2-YAP pathway induces primary ovarian insufficiency. Feixia Wang, et al. Nat Commun. 2022;13:5871. PMC9534854, F9
Text mining of the figure suggests these Homo sapiens genes: BNC1, NF2, LATS1, LATS2, GPX4, ACSL4, TERC

Caption: BNC1 directly regulates Nf2 expression. BNC1 deficiency downregulates NF2 expression, which reduces YAP phosphorylation and promote YAP nuclear accumulation. YAP activation upregulates Tfrc and Acsl4 expression, followed by increased iron uptake and enhanced lipid ROS production, which ultimately leads to oocyte ferroptosis.
